Protein: ncs1
Species: Schizosaccharomyces pombe
Database: Gene Ontology annotations (PomBase)
Regulator gene: SPAC18B11.04, calcium-binding protein

Activated targets (1):
- pik1 (SPAC22E12.16c), 1-phosphatidylinositol 4-kinase Pik1: target of 1-phosphatidylinositol 4-kinase activator activity, direct assay, during or as part of phosphatidylinositol phosphate biosynthetic process, PMID 21288895
